CYP enzymes involved in the synthesis and degradation of vitamin D
From Cholesterogenesis to Steroidogenesis: Role of Riboflavin and Flavoenzymes in the Biosynthesis of Vitamin D. John T. Pinto, et al. Adv Nutr. 2014 Mar;5(2):144-163. PMC3951797, F8

CYP enzymes involved in the synthesis and degradation of vitamin D. The pathway shows an overview of the multifunctional capacity of microsomal and mitochondrial CYP enzymes to hydroxylate vitamin D analogs. Type I mitochondrial enzymes are indicated with an asterisk (*). CYP, cytochrome P450; 1α,24,25(OH)3D, 1α,24,25-trihydroxyvitamin D; 1α,24,26(OH)3D, 1α,24,26-trihydroxyvitamin D; 1α,25(OH)2D, 1α,25-dihydroxyvitamin D; 24,25(OH)2D, 24,25-dihydroxyvitamin D; 25,26(OH)2D, 25,26-dihydroxyvitamin D; 25(OH)D, 25-hydroxyvitamin D.
